MNXR161980: Phospholipid: diacylglycerol acyltransferase (16:0/16:1(9Z)/18:3(6Z,9Z,12Z))

Reaction: 1,2-Diacyl-sn-glycerol(16:0/16:1(9Z)) (MNXM1091511) + Phosphatidylcholine(14:0/18:3(6Z,9Z,12Z)) (MNXM1093709) = 1-14:0-2-lysophosphatidylcholine (MNXM1091648) + Triacylglycerol (16:0/16:1(9Z)/18:3(6Z,9Z,12Z)) (MNXM1094178)
Not balanced or not checked.

The same reaction in each source database:
- BiGG PLDAGAT_PALM_HDE_GLNA_PC_1_c (Phospholipid: diacylglycerol acyltransferase (16:0/16:1(9Z)/18:3(6Z,9Z,12Z))): 1-14:0-2-lysophosphatidylcholine + Triacylglycerol (16:0/16:1(9Z)/18:3(6Z,9Z,12Z)) = 1,2-Diacyl-sn-glycerol(16:0/16:1(9Z)) + Phosphatidylcholine(14:0/18:3(6Z,9Z,12Z))
